Pathway figure: Biogenesis of piRNAs: A) piRNAs are generated from primary and second pathways (Ping-Pong cycle)
Paper: Piwi-interacting RNAs (piRNAs) and Cancer: Emerging Biological Concepts and Potential Clinical Implications. Wenhao Weng, et al. Biochim Biophys Acta Rev Cancer. 2019 Jan;1871(1):160-169. PMC6392428, F1

Caption: Biogenesis of piRNAs: A) piRNAs are generated from primary and second pathways (Ping-Pong cycle). In the primary pathway, piRNA precursors are transcribed from piRNA clusters. Antisense primary piRNAs are cleaved, trimmed to short fragments, and its 3’ ends are 2’-O-methylated and then loaded onto Piwi family proteins. In the secondary amplification pathways, also known as the Ping-Pong cycle, PIWI proteins associated with antisense piRNA and cleaves piRNA precursors in the sense strand, or PIWI proteins associated with sense piRNA and cleaves antisense piRNA precursors in the sense strand. The incorporated RNA is therefore processed into a mature secondary piRNA by trimming and modification likely by the same mechanisms that generated a primary piRNA. B) The biological functions of piRNAs. In the nucleus, Piwi-piRNAs complexes can repress transposon expression by methylation of transposon region or chromatin modification around transposon region. In the cytoplasm, piRNAs can degrade retrotransposon-associated mRNAs, cause cleavage of mRNAs through a miRNA-like mechanism and facilitate mRNA maturation.
